A KEGG ortholog group

## Pathways
Virion - Bacteriophages T4 and T7 (map03259)

## Functional classification
KEGG Orthology (KO) > Brite Hierarchies > Viral protein families > Viral proteins
Viral proteins > dsDNA viruses (phages) > Escherichia phage

This ortholog is Autographiviridae terminase large subunit.
KEGG ortholog K26951
Symbol: gp19
EC: 3.6.4.-, 3.1.21.-

## References
Dunn JJ and Studier FW. Complete nucleotide sequence of bacteriophage T7 DNA and the locations of T7 genetic elements. J Mol Biol 166:477-535 (1983) PMID:6864790
Dauden MI et al. Large terminase conformational change induced by connector binding in bacteriophage T7. J Biol Chem 288:16998-17007 (2013) PMID:23632014
